Synthesis and catabolism of dopamine and serotonin
Guanine Triphosphate–Cyclohydrolase 1–Deficient Dopa-Responsive Dystonia Presenting as Frequent Falling in 2 Children. Chang-Yong Tsao. J Child Neurol. ;27(3):389-391. PMC4005918, F1

Synthesis and catabolism of dopamine and serotonin. Dopamine and serotonin are formed from the amino acids tyrosine and tryptophan, respectively. Their synthesis also requires 2 cofactors. Tetrahydrobiopterin (BH4) is formed in a 3-step pathway from guanine triphosphate (GTP) and is the cofactor for tyrosine hydroxylase and tryptophan hydroxylase. It is also required for the activity of PAH. The second cofactor is pyridoxal 5′-phosphate, which is required for aromatic L–amino acid decarboxylase activity. Following release of dopamine and serotonin, they are rapidly metabolized to form HVA and 5HIAA, respectively, and these metabolites are measured in spinal fluid and provide an indication of the overall turnover of these neurotransmitters. GTPCH, GTP cyclohydrolase; 6PTPS, 6-pyruvoyltetrahydropterin synthase; SR, sepiapterin reductase; PCD, pterin α-carbinolamine dehydratase; DHPR, dihydropteridine reductase; PAH, phenylalanine hydroxylase; TH, tyrosine hydroxylase; NH2TP, dihydroneopterin triphosphate; 6PTP, 6-pyruvoyltetrahydropterin; qBH2, quinonoid dihydrobiopterin; 7,8-BH2, 7,8-dihydrobiopterin; Phe, phenylalanine; Tyr, tyrosine; Tryp, tryptophan; TH, tyrosine hydroxylase; TRYPH, tryptophan hydroxylase; 5HTP, 5-hydroxytryptophan; B6, pyridoxal 5′-phosphate; HVA, Homovanillic acid; 5HIAA, 5-hydroxyindoleacetic acid. Figure reprinted with permission from Hyland K, J Nutr (2007;137:1568S-1572S), American Society for Nutrition.
